Organism: Homo sapiens

Ligands in cell-cell communication lists:
- PLXNA2 (Plexin-A2): listed by Baccin 2019 (via LIANA), NicheNet v2; most lists have ligand and receptor the other way round
- PLXNA4 (Plexin-A4): listed by Baccin 2019 (via LIANA), OmniPath ligrecextra; most lists have ligand and receptor the other way round

Receptor: SEMA6A
Protein name: Semaphorin-6A